Pathway figure: Rac hyperactivation in cancer
Paper: THE ROLE OF RAC IN TUMOUR SUSCEPTIBILITY AND DISEASE PROGRESSION: FROM BIOCHEMISTRY TO THE CLINIC. Victoria Casado-Medrano, et al. Biochem Soc Trans. 2018 Aug 20;46(4):1003-1012. PMC6261428, F2
Candidate Homo sapiens genes, from OCR of the figure and alias matching: RAC3, RAC2, RAC1, RHOG

Caption: Rac cycles between GDP-bound (inactive) and GTP-bound (active) states. Different mechanisms can lead to hyperactivation of the Rac signaling pathway in cancer. Other potential mechanisms for Rac signaling deregulation include the reduced degradation via HACE1, altered Rac localization, mutations in Rho GDIs, and oxydation/reduction (not depicted here).
